A biosynthetic gene cluster
Organism: Streptomyces olivaceus (NCBI taxon 47716)
Biosynthetic class: PKS
Locus: MN901947.1
Annotation: completeness unknown, quality questionable.

Genes, in cluster order
- QIE07113.1: OvmA
- QIE07114.1: OvmB
- QIE07115.1: OvmC. predicted role: biosynthetic; domains ADH_N, ADH_zinc_N
- QIE07116.1: OvmD. predicted role: biosynthetic; domain order PKS_ER
- QIE07117.1: OvmE. predicted role: biosynthetic, additional
- QIE07118.1: OvmF
- QIE07119.1: OvmG. predicted role: biosynthetic; domain order Aminotran_1_2
- QIE07120.1: OvmH. predicted role: biosynthetic, additional
- QIE07121.1: OvmI. predicted role: biosynthetic, additional
- QIE07122.1: OvmJ. predicted role: biosynthetic; domains DHQ_synthase
- QIE07123.1: OvmK1. predicted role: biosynthetic, additional; domain order CAL_domain - PKS_KR
- QIE07124.1: OvmK2. predicted role: biosynthetic; domain order PKS_PP - PKS_KS(Modular-KS) - PKS_AT - PKS_DH - PKS_KR
- QIE07125.1: OvmK3. predicted role: biosynthetic, additional; domain order ACP
- QIE07126.1: OvmK4. predicted role: biosynthetic; domain order PKS_KS(Modular-KS) - PKS_AT - ACP - PKS_KS(Modular-KS) - PKS_AT - PKS_KR - PKS_PP - PKS_Docking_Cterm
- QIE07127.1: OvmL1. predicted role: biosynthetic; domain order PKS_KS(Modular-KS) - PKS_AT - PKS_DH - PKS_ER - PKS_KR - PKS_PP - PKS_Docking_Cterm
- QIE07128.1: OvmL2. predicted role: biosynthetic; domain order PKS_KS(Modular-KS) - PKS_AT - PKS_DH - PKS_KR - PKS_PP - PKS_Docking_Cterm
- QIE07129.1: OvmL3. predicted role: biosynthetic; domain order PKS_Docking_Nterm - PKS_KS(Modular-KS) - PKS_AT - PKS_DH - PKS_ER
- QIE07130.1: OvmL4. predicted role: biosynthetic, additional; domain order PKS_KR - ACP - PKS_Docking_Cterm
- QIE07131.1: OvmM. predicted role: biosynthetic; domain order PKS_KS(Modular-KS) - PKS_AT - PKS_PP - PKS_KS(Modular-KS) - PKS_AT - PKS_DH - PKS_KR - PKS_PP
- QIE07132.1: OvmN
- QIE07133.1: OvmO. predicted role: other
- QIE07134.1: OvmP. predicted role: other
- QIE07135.1: OvmQ. predicted role: biosynthetic, additional; domains p450
- QIE07136.1: OvmR. predicted role: biosynthetic, additional; domain order PKS_ER
- QIE07137.1: OvmS. predicted role: biosynthetic, additional; domains fabH
- QIE07138.1: OvmT. predicted role: biosynthetic, additional
- QIE07139.1: OvmU. predicted role: regulatory
- QIE07140.1: OvmV. predicted role: biosynthetic, additional; domains PF00881
- QIE07141.1: Ovm1
- QIE07142.1: Ovm2
- QIE07143.1: OvmW
- QIE07144.1: Ovm3
- QIE07145.1: OvmX. predicted role: biosynthetic, additional
- QIE07146.1: OvmY. predicted role: biosynthetic, additional
- QIE07147.1: OvmZ. predicted role: other

References: doi:10.1016/j.tet.2017.11.069, doi:10.1021/acs.orglett.0c00076

This cluster makes olimycin A, olimycin B (MIBiG BGC0001719).

Compounds
- olimycin A: C31H35NO7, 533.2414 Da; SMILES CC[C@@H]\1CCC(=O)c2c3c(cc(c2O)C)C(=O)C4=C(C3=O)[C@@](C=CC(=O)N4)(C(=O)O[C@H](C/C=C1)CC(C)C)C; structure evidence: Mass spectrometry [doi:10.1016/j.tet.2017.11.069]; X-ray crystallography [doi:10.1016/j.tet.2017.11.069]; database ids chemspider:62934196, npatlas:NPA028342
- olimycin B: C31H35NO8, 549.2363 Da; SMILES CC[C@@H]\1CCC(=O)C2=C(C(=CC3=C2C(=O)C4=C(C3=O)NC(=O)C=C[C@]4(C(=O)O[C@H]([C@H](/C=C1)O)CC(C)C)C)C)O; structure evidence: Mass spectrometry [doi:10.1021/acs.orglett.0c00076]; Mass spectrometry [doi:10.1016/j.tet.2017.11.069]; database ids npatlas:NPA028343